Regulated entity: AP-2/clathrin vescicle
Type: complex
Organism: Homo sapiens
Identifier: SIGNOR-C249
Members: 1-phosphatidyl-1D-myo-inositol 4,5-bisphosphate, CLTA, CLTB, CLTCL1, CLTC, AP-2 complex

Curated causal relations that act on it:
- CoV2 Spike protein-ACE2 (complex: S, ACE2) up-regulates AP-2/clathrin vescicle (complex) (indirect).
  Evidence (PMID 17522231): These results suggest that when SARS-CoV binds ACE2 it is internalized and penetrates early endosomes in a clathrin-dependent manner  The clathrin-dependent endocytosis is initiated by the binding of adaptor protein 2 (AP2) complexes to the cytoplasmic tail of the cell-surface receptors, which recruits clathrins
- DAMPS (stimulus) up-regulates AP-2/clathrin vescicle (complex) (indirect).
  Evidence (PMID 25720354; Homo sapiens): APCs have several cell surface receptors that facilitate antigen entry into antigen-processing compartments through clathrin-mediated endocytosis.
- PAMPs (stimulus) up-regulates AP-2/clathrin vescicle (complex) (indirect).
  Evidence (PMID 25720354; Homo sapiens): APCs have several cell surface receptors that facilitate antigen entry into antigen-processing compartments through clathrin-mediated endocytosis.
- Spike protein-ACE2 (complex: S, ACE2) up-regulates AP-2/clathrin vescicle (complex) (indirect).
  Evidence (PMID 17522231): These results suggest that when SARS-CoV binds ACE2 it is internalized and penetrates early endosomes in a clathrin-dependent manner  The clathrin-dependent endocytosis is initiated by the binding of adaptor protein 2 (AP2) complexes to the cytoplasmic tail of the cell-surface receptors, which recruits clathrins
- EPN1 (Epsin-1) stabilizes AP-2/clathrin vescicle (complex) by binding.
  Evidence (PMID 24789820): Early recruitment of FCHo1/2, Eps15, epsin, and intersectin to the rims of assembling coated pits is essential for their stability and further growth
- EPS15 (Epidermal growth factor receptor substrate 15) stabilizes AP-2/clathrin vescicle (complex) by binding.
  Evidence (PMID 24789820): Early recruitment of FCHo1/2, Eps15, epsin, and intersectin to the rims of assembling coated pits is essential for their stability and further growth
- FCHO1 (F-BAR domain only protein 1) stabilizes AP-2/clathrin vescicle (complex) by binding.
  Evidence (PMID 24789820): Early recruitment of FCHo1/2, Eps15, epsin, and intersectin to the rims of assembling coated pits is essential for their stability and further growth
- FCHO2 (F-BAR domain only protein 2) stabilizes AP-2/clathrin vescicle (complex) by binding.
  Evidence (PMID 24789820): Early recruitment of FCHo1/2, Eps15, epsin, and intersectin to the rims of assembling coated pits is essential for their stability and further growth
- ITSN1 (Intersectin-1) stabilizes AP-2/clathrin vescicle (complex) by binding.
  Evidence (PMID 24789820): Early recruitment of FCHo1/2, Eps15, epsin, and intersectin to the rims of assembling coated pits is essential for their stability and further growth
- HSPA8 (Heat shock cognate 71 kDa protein) destabilizes AP-2/clathrin vescicle (complex) by binding.
  Evidence (PMID 24789820): Hsc70, recruited by the J-domain protein auxilin, mediates clathrin uncoating and release of a free vesicle, primed to fuse with a target membrane.
- 1-phosphatidyl-1D-myo-inositol 4,5-bisphosphate (small molecule) is a component of AP-2/clathrin vescicle (complex).
  Evidence (PMID 24789820; Homo sapiens): AP2 adaptor complexes, associated at the membrane with PtdIns(4,5)P2 (PIP2), recruit clathin triskelions to initiate lattice assembly.
- AP-2 complex (complex: AP2A2, AP2S1, AP2B1, AP2M1) is a component of AP-2/clathrin vescicle (complex).
  Evidence (PMID 24789820; Homo sapiens): AP2 adaptor complexes, associated at the membrane with PtdIns(4,5)P2 (PIP2), recruit clathin triskelions to initiate lattice assembly.
- CLTA (Clathrin light chain A) is a component of AP-2/clathrin vescicle (complex).
  Evidence (PMID 24789820; Homo sapiens): AP2 adaptor complexes, associated at the membrane with PtdIns(4,5)P2 (PIP2), recruit clathin triskelions to initiate lattice assembly.
- CLTB (Clathrin light chain B) is a component of AP-2/clathrin vescicle (complex).
  Evidence (PMID 24789820; Homo sapiens): AP2 adaptor complexes, associated at the membrane with PtdIns(4,5)P2 (PIP2), recruit clathin triskelions to initiate lattice assembly.
- CLTC (Clathrin heavy chain 1) is a component of AP-2/clathrin vescicle (complex).
  Evidence (PMID 24789820; Homo sapiens): AP2 adaptor complexes, associated at the membrane with PtdIns(4,5)P2 (PIP2), recruit clathin triskelions to initiate lattice assembly.
- CLTCL1 (Clathrin heavy chain 2) is a component of AP-2/clathrin vescicle (complex).
  Evidence (PMID 24789820; Homo sapiens): AP2 adaptor complexes, associated at the membrane with PtdIns(4,5)P2 (PIP2), recruit clathin triskelions to initiate lattice assembly.